MNXR102885: PLA2 2 18 0 18 1

Reaction: (9Z)-octadecenoate + Lysophosphatidylcholine (homo sapiens, C18:0) cytosol = Pchol hs 18 0 18 1 + H2O
Not balanced or not checked.

The same reaction in each source database:
- BiGG PLA2_2_18_0_18_1 (PLA2 2 18 0 18 1): H+ + Octadecenoate (n-C18:1) + Lysophosphatidylcholine (homo sapiens, C18:0) cytosol = H2O H2O + Pchol hs 18 0 18 1[c]
